Type: protein
Organism: Homo sapiens

Targets:
[this protein] up-regulates the activity of DRD2 by binding. PMID 27425032
[this protein] up-regulates the activity of GNA11 by binding. PMID 35302493
[this protein] up-regulates the activity of GNA14 by binding. PMID 31160049, PMID 35302493
[this protein] up-regulates the activity of GNA15 by binding. PMID 37742189, PMID 35302493
[this protein] up-regulates the activity of GNAI1 by binding. PMID 30739093, PMID 31160049
[this protein] up-regulates the activity of GNAI3 by binding. PMID 31160049
[this protein] up-regulates the activity of GNAL by binding. PMID 31160049
[this protein] up-regulates the activity of GNAO1 by binding. PMID 37742189
[this protein] up-regulates the activity of GNAQ by binding. PMID 31160049, PMID 30739093, PMID 35302493, PMID 37742189
[this protein] up-regulates the activity of GNAS by binding. PMID 31160049, PMID 30739093

Regulator: OXTR
Identifier: P30559
Protein name: Oxytocin receptor